Organism: Homo sapiens

Regulation collected from pathway and interaction resources:
ARF1 (ADP-ribosylation factor 1) inhibits [this gene product] [Adhesome, HPRD; PMID 10022920, 10749932, 11304556]
PTK2B (Protein-tyrosine kinase 2-beta) activates [this gene product] [Adhesome, HPRD, PhosphoPoint, SIGNOR, Wang; PMID 10022920]
Signalling regulators without a cited paper, each activates [this gene product]: BMX, CAMKK1, EPHA3, FGR, GRK5, GSK3A, MAPK10, MAPK8, MAPKAPK5, NEK10, NEK2, PDPK1, PRKCZ, RPS6KA2, RPS6KA5, SYK, TGFBR2 [Wang]; PRKACA, RPS6KB1, SIK1, SRPK2 [PhosphoNetworks, Wang]
AR (Androgen receptor) regulates transcription of [this gene product] [HTRIdb; PMID 20610535]
CTCF (Transcriptional repressor CTCF) induces transcription of [this gene product] [PAZAR, TRRUST, DoRothEA confidence A; PMID 23999061]
FOXP3 (Forkhead box protein P3) regulates transcription of [this gene product] [HTRIdb; PMID 20554955]
VDR (Vitamin D3 receptor) induces transcription of [this gene product] [PAZAR, TRRUST, DoRothEA confidence A; PMID 23999061]
Binding partners, no direction known: CRK [Adhesome, DOMINO, SPIKE; PMID 17474147]; FYN [Adhesome, DOMINO, SPIKE; PMID 17474147]; GRB2 [Adhesome, HINT, IntAct, Lit-BM-17, SPIKE; PMID 17474147, 20936779, 21706016, 33961781]; NCK1 [DOMINO, HINT, SPIKE; PMID 17474147, 33961781]; PIK3R1 [DOMINO, SPIKE; PMID 17474147]; PLCG1 [Adhesome, DOMINO, InnateDB, IntAct, Lit-BM-17, SPIKE; PMID 17474147]; PXN [Adhesome, HPRD, Wang; PMID 10749932, 12149250]; SH3KBP1 [Adhesome, HINT, HPRD, IntAct, SPIKE; PMID 15719014, 17255943, 33961781]; SRC [Adhesome, DOMINO, Lit-BM-17, SPIKE; PMID 10022920, 17474147]

Intercellular roles and location: intracellular, plasma membrane

Target: ASAP2
Identifier: O43150
Protein name: Arf-GAP with SH3 domain, ANK repeat and PH domain-containing protein 2